Organism: Homo sapiens
Assembly: Heterohexamer

Components:
FGA processed chain (Fibrinogen alpha chain, UniProt P02671-PRO_0000009022), 2 copies
FGB processed chain (Fibrinogen beta chain, UniProt P02675-PRO_0000009071), 2 copies
FGG processed chain (Fibrinogen gamma chain, UniProt P02679-PRO_0000009099), 2 copies

Disease: Familial afibrinogenemia [MONDO:0008737]: a coagulation disorder characterized by bleeding symptoms due to a complete absence of circulating fibrinogen.; Familial renal amyloidosis [MONDO:0007099]: a type of hereditary amyloidosis. Hereditary amyloidosis is characterized by the deposit of an abnormal protein called amyloid in multiple organs of the body where it should not be, which causes disruption of organ tissue structure and function. Clinical features include extensive visceral amyloid deposits, renal amyloidosis resulting in nephrotic syndrome, arterial hypertension, hepatosplenomegaly, cholestasis, petechial skin rash. There is no involvement of the nervous system. Fibrinogen Aα-chain amyloidosis (A Fib) is a subtype of hereditary amyloidosis.; Familial dysfibrinogenemia [MONDO:0014452]: a coagulation disorder characterized by a bleeding tendency due to a functional anomaly of circulating fibrinogen.
Reactome: R-HSA-140586, R-HSA-140919
PDB structures: 3ghg, 3bvh
hu.MAP: huMAP3_06675.1
Evidence: physical interaction evidence used in manual assertion (ECO:0000353); intact:EBI-15688007
References: PMID 16846481, PMID 19296670, PMID 12524220, PMID 18294856, PMID 12356313

Complex: Fibrin complex
Complex Portal accession: CPX-6225
Also called: Fibrin monomer

Glycoprotein complex that forms fibrin clots as the last step of the coagulation pathway. Fibrinogen heterohexamers (CPX-1922) are activated by minor proteolysis of alpha and beta chains by alpha-thrombin complex (CPX-6222) to form so-called fibrin monomers (this complex). Fibrin clot (CPX-6230) formation is catalysed by factor XIIIa (CPX-6231). Clots are dissolved mainly by the proteolytic action of plasmin (P00747).

Properties: Formed from two alpha-beta-gamma fibrinogen heterotrimers that are linked to each other by 29 disulfide bonds in a molecule with bilateral symmetry. The 2 heterotrimers are in a head to head conformation with the N-termini in a small central domain. Alpha-thrombin removes small peptides from the amino termini of the alpha and beta chains, exposing sets of "knobs" that interact noncovalently with ever-present "holes" on neighbouring molecules to form oligomers termed protofibrils. As polymerization progresses, factor XIIIa incorporates covalent cross-links, initially between the carboxy-terminal segments of gamma chains, but eventually also including alpha chains.

Gene Ontology: fibrinogen complex (GO:0005577); extracellular space (GO:0005615); blood coagulation, fibrin clot formation (GO:0072378); extracellular matrix structural constituent (GO:0005201); calcium ion binding (GO:0005509)